Pathway figure: CTSB induces ferroptosis via SAT1-mediated lipid peroxidation, mitochondrial damage and MAPK signalling pathway activation
Paper: Fraxinellone-mediated targeting of cathepsin B leakage from lysosomes induces ferroptosis in fibroblasts to inhibit hypertrophic scar formation. Wei Xu, et al. Biol Direct. 2025;20(NA). PMC11796038, F8
Text mining of the figure suggests these Homo sapiens genes: GPX4, SAT1, CTSB

Caption: Schematic illustration of the study. (A) FRA affects fibroblasts behaviour by inducing ferroptosis to ameliorate hypertrophic scar. (B) ONT long-read RNA-seq reveals that FRA induces ferroptosis of fibroblasts by CTSB. (C) FRA can mediate CTSB leakage from lysosomes in fibroblasts, and CTSB induces ferroptosis via SAT1-mediated lipid peroxidation, mitochondrial damage and MAPK signalling pathway activation. Schematic plots were created in BioRender.com
